L-serine dehydratase 1 (sdaA, b1814, UniProt P16095); also called SDH 1, L-serine deaminase 1, L-SD1

Organism: Escherichia coli K-12 MG1655
EC: 4.3.1.17
General function: Involved in L-serine ammonia-lyase activity
Specific function: Deaminates also threonine, particularly when it is present in high concentration

Reactions
L-Serine <=> Pyruvic acid + Ammonia (R00220; PMID 22102590)
L-Serine => Pyruvic acid + Ammonia (R00220; PMID 22102590)
L-Serine => Ammonium + Pyruvic acid (PMID 21988831)

Metabolites
2-Aminoacrylic acid; Ammonia; Ammonium; Hydrogen ion; L-Serine; Pyruvic acid; Water

Gene Ontology
Function: 4 iron, 4 sulfur cluster binding; ammonia-lyase activity; binding; carbon-nitrogen lyase activity; catalytic activity; iron-sulfur cluster binding; L-serine ammonia-lyase activity; lyase activity; metal cluster binding
Process: alcohol metabolic process; gluconeogenesis; glucose metabolic process; hexose metabolic process; metabolic process; monosaccharide metabolic process; small molecule metabolic process

References
PMID 9278503, PMID 16738553, PMID 9097040, PMID 2504697, PMID 8436113